Ortholog: potassium inwardly-rectifying channel subfamily J member 16
KEGG ortholog K05009
Symbol: KCNJ16, KIR5.1

## Pathways
- Gastric acid secretion (map04971)

## Diseases
- Hypokalemic tubulopathy and deafness (H02790)

## Functional classification
- KEGG Orthology (KO) > Brite Hierarchies > Protein families: signaling and cellular processes > Ion channels
- Ion channels > Voltage-gated cation channels > Potassium channel, inwardly-rectifying (Kir)

## Genes in model organisms
- Homo sapiens (human): KCNJ16
- Mus musculus (house mouse): Kcnj16
- Rattus norvegicus (rat): Kcnj16
- Danio rerio (zebrafish): kcnj16a

## Cross-references
- GO: 0005242
- TC: 1.A.2.1.11

## References
- Derst C et al. Genetic and functional linkage of Kir5.1 and Kir2.1 channel subunits. FEBS Lett 491:305-11 (2001) PMID:11240146
